Possible Homo sapiens genes, matched automatically to the figure's text: CCNB1, CCND3, CDK1, CCND1, CDK4

Caption: A proposed mechanism of the differential actions of arecoline on cell growth among RWPE-1 (A), PC-3 (B), and LNCaP (C) cells. The arecoline signaling was dependent on the cell cycle-controlling protein pathway, such as CDK1, CDK4, p21, p27, cyclin B1, or cyclin D3 proteins, in the reactive oxygen species (ROS)-dependent way. Thus, arecoline arrested RWPE-1 and PC-3 cells at the G2/M phase and LNCaP cells at the G0/G1 phase, leading to growth inhibition of all cells. The symbols of “→” and “┤” were presented with either stimulatory or inhibitory effect of arecoline on protein expression.
Paper: Betel Nut Arecoline Induces Different Phases of Growth Arrest between Normal and Cancerous Prostate Cells through the Reactive Oxygen Species Pathway. Li-Jane Shih, et al. Int J Mol Sci. 2020 Dec;21(23):9219. PMC7729937, F11
Pathway figure: Proposed mechanism of the differential actions of arecoline on cell growth among RWPE-1 (A), PC-3 (B), and LNCaP (C) cells
